MNXR191347: chlorophyllide a 3(1)-hydratase

Reaction: chlorophyllide a + H2O = 3-devinyl-3-(1-hydroxyethyl)chlorophyllide a
Mass and charge balanced.
Compounds:
- chlorophyllide a (MNXM1108184; chebi:83348), C35H32MgN4O5, charge -2, SMILES C=CC1=C(C)C2=CC3=[N+]4C(=C5C6=C(C(=O)[C-]5C(=O)OC)C(C)=C5C=C7C(CC)=C(C)C8=[N+]7[Mg-2]4(N2C1=C8)N56)[C@@H](CCC(=O)[O-])[C@@H]3C
- H2O (WATER; mnx:WATER), H2O, charge 0, SMILES [H]O[H]
- 3-devinyl-3-(1-hydroxyethyl)chlorophyllide a (MNXM1108428; chebi:90792), C35H34MgN4O6, charge -2, SMILES CCC1=C(C)C2=[N+]3C1=CC1=C(C)C4=C5C(=C6[C@@H](CCC(=O)[O-])[C@H](C)C7=[N+]6[Mg-2]3(N3C(=C7)C(C)=C(C(C)O)C3=C2)N15)[C-](C(=O)OC)C4=O
EC numbers: 4.2.1.165 (chlorophyllide a 3(1)-hydratase)

The same reaction in each source database:
- Rhea 15069: 3-devinyl-3-(1-hydroxyethyl)chlorophyllide a = chlorophyllide a + H2O
